Reaction: (2R,3E)-phycocyanobilin (MNXM1100591) + H(+) (MNXM1) + an [L-cysteine desulfurase] (MNXM6308) = Beta-Phycoerythrocyanins-PCB155 (MNXM1101165)
Mass and charge balanced.
Compounds:
- (2R,3E)-phycocyanobilin (MNXM1100591; metacycM:CPD-17222), C33H36N4O6, charge -2, SMILES C/C=C1C(=C/C2=C(C)C(CCC(=O)[O-])=C(/C=C3\N=C(/C=C4\NC(=O)C(CC)=C4C)C(C)=C3CCC(=O)[O-])N2)/NC(=O)[C@@H]/1C
- H(+) (MNXM1; mnx:PROTON), H, charge 1, SMILES [H+]
- an [L-cysteine desulfurase] (MNXM6308; metacycM:L-Cysteine-Desulfurases), C3H5NOS*2, charge 0, SMILES [*]N[C@@H](CS)C([*])=O
- Beta-Phycoerythrocyanins-PCB155 (MNXM1101165; seedM:cpd37246), C36H42N5O7S*2, charge -1, SMILES [*][NH2+][C@@H](CSC(C)C1/C(=C/C2=C(C)C(CCC(=O)[O-])=C(/C=C3\N=C(/C=C4\NC(=O)C(CC)=C4C)C(C)=C3CCC(=O)[O-])N2)NC(=O)[C@@H]1C)C([*])=O

The same reaction in each source database:
- ModelSEED: Beta-Phycoerythrocyanins-PCB155 = L-Cysteine-Desulfurases + (2R,3E)-phycocyanobilin

Names: phycobiliprotein beta-cysteine-155 phycobilin lyase
EC numbers: 4.4.1.30 (phycobiliprotein beta-cysteine-155 phycobilin lyase)
Source identifiers: ModelSEED rxn41244
MetaNetX MNXR183932
